CAB3 (SGD:S000001571)
GO-CAM causal activity model. Organism: Saccharomyces cerevisiae S288C.

Annotated activities:
- CAB3 acts in coenzyme A biosynthetic process [genetic interaction: PMID 19915539]
Other statements:
- CAB3 (contributes to phosphopantothenoylcysteine decarboxylase activity) [direct assay: PMID 19915539]
- CAB3 (located in cytoplasm) [high throughput direct assay: PMID 14690591]
- CAB3 (part of CoA-synthesizing protein complex) [direct assay: PMID 23789928]
- CAB3 (part of phosphopantothenoylcysteine decarboxylase complex) [direct assay: PMID 19915539]